Almitrine
Homo sapiens, Comparative Toxicogenomics Database, MeSH D015765

Effects on cell and tissue processes:
- Almitrine promotes the reaction [Oxygen deficiency results in increased vasoconstriction], in Lung, Blood Vessels (PMID 7685452)
- Nifedipine inhibits the reaction [Almitrine promotes the reaction [Oxygen deficiency results in increased vasoconstriction]], in Lung, Blood Vessels (PMID 7685452)
